PCYOX1, prenylcysteine oxidase 1 (Homo sapiens)
===============================================

Lipid-related gene in the LIPID MAPS Proteome Database (LMP004643). Gene ID 51449. UniProt Q9UHG3.

Synonyms: PCL1
Alternate names: prenylcysteine oxidase 1; prenylcysteine lyase
Map Location: 2p13.3
EC Number: 1.8.3.5
Summary: Prenylcysteine is released during the degradation of prenylated proteins. PCYOX1 catalyzes the degradation of prenylcysteine to yield free cysteines and a hydrophobic isoprenoid product (Tschantz et al., 1999 [PubMed 10585463]).[supplied by OMIM, Mar 2008]
Catalytic Activity: An S-prenyl-L-cysteine + O(2) + H(2)O = a prenal + L-cysteine + H(2)O(2).
Cofactor: Name=FAD; Xref=ChEBI
Function: Involved in the degradation of prenylated proteins. Cleaves the thioether bond of prenyl-L-cysteines, such as farnesylcysteine and geranylgeranylcysteine.
Ptm: The protein is glycosylated at one or more potential N- glycosylation sites. {ECO
Similarity: Belongs to the prenylcysteine oxidase family.
Subcellular Location: Lysosome.
Tissue Specificity: Ubiquitous.
KEGG pathways: Terpenoid backbone biosynthesis
GO function: chloride-transporting ATPase activity (IEA); prenylcysteine oxidase activity (IDA)
GO process: prenylated protein catabolic process (NAS); prenylcysteine catabolic process (IEA); prenylcysteine metabolic process (NAS)
GO component: extracellular vesicular exosome (IDA); lysosome (IDA); plasma membrane (IEA); very-low-density lipoprotein particle (IDA)
Domains: Prenylcysteine lyase; Prenylcysteine oxidase